Interaction between arsenic, microbiome and autophagy
The autophagy switch: A critical determinant of arsenic-induced carcinogenesis and cancer therapy. Marzieh Zeinvand-Lorestani, et al. Toxicol Rep. 2026 Jun;16(NA). PMC13080596, F2

The interaction between arsenic, microbiome and autophagy.This schematic outlines a hypothesized oncogenic pathway. Environmental inorganic arsenic is metabolized by gut bacteria to DMA III, a key signaling molecule. In susceptible cells, DMA III flips an autophagic switch, initiating a P62/Nrf2 response. This response has a dual pro-tumor effect: it engages the mTOR/ULK1 pathway—which in this context suppresses protective autophagy—and enhances the degradation of specific oncoproteins, potentially altering cell survival signals. The integrated outcome is the suppression of therapeutic cell death pathways and the creation of a cellular environment conducive to tumor development and progression

Automatic matches of the figure's words to Homo sapiens gene names (unchecked): HLA-DMA, GTF2H1, SQSTM1, KHDRBS1, NUP62, DCTN4, GABPA, NFE2L2, MTOR, ULK1
